Pathway: D-tagatose 6-phosphate degradation
Organism: Listeria monocytogenes serotype 4b (strain F2365)

Class: Carbohydrate metabolism

Sub-pathway: D-glyceraldehyde 3-phosphate and glycerone phosphate from D-tagatose 6-phosphate
Step 2 of 2: Tagatose 1,6-diphosphate aldolase, gene lacD (LMOf2365_0568), UniProt Q723B1, EC 4.1.2.40
  D-tagatofuranose 1,6-bisphosphate = D-glyceraldehyde 3-phosphate + dihydroxyacetone phosphate [RHEA:22948]
  Evidence for the pathway: by sequence model
